MNXR149101: GDP-Man:Man1GlcNAc2-PP-dolichol alpha-1,3-mannosyltransferase

Reaction: GDP + G00004 = G00003 + GDP-D-mannose
Not balanced or not checked.
Compounds:
- GDP (MNXM1103287; keggG:G10620)
- G00004 (MNXM726448; keggG:G00004)
- G00003 (MNXM726558; keggG:G00003)
- GDP-D-mannose (MNXM731352; keggG:G10614)
EC numbers: 2.4.1.132 (GDP-Man:Man1GlcNAc2-PP-dolichol alpha-1,3-mannosyltransferase)

The same reaction in each source database:
- KEGG R05973: GDP-D-mannose + G00003 <=> GDP + G00004
